Automatic matches of the figure's words to Homo sapiens gene names (unchecked): AKT1, AKT3, AKT2

Caption: A model for the involvement of Akt in viral RNA synthesis. The replication of viral RNA and synthesis of viral mRNA require P and L complex. The phosphorylation status of the P protein plays a critical in viral RNA synthesis. Akt phosphorylates P, thus leading to the activation of P. For viruses encoding a V protein, the V protein can regulate viral RNA synthesis via its interaction with Akt through an unknown mechanism. The V-Akt1 interaction may also contribute to regulation of innate immune responses by the V protein. Activation of Akt1 is often through the PI3K pathway. However, it is not clear what activates Akt1 in virus-infected cells, since PI3K inhibitors had no effect on virus replication.
Paper: Akt Plays a Critical Role in Replication of Nonsegmented Negative-Stranded RNA Viruses . Minghao Sun, et al. J Virol. 2008 Jan;82(1):105-114. PMC2224408, F8
Pathway figure: A model for the involvement of Akt in viral RNA synthesis
